# GLI C2H2-type zinc-finger protein
Organism: Homo sapiens
Source: UniProt family, family

Members (12):
1. GLI1, GLI2, GLI3, GLIS1, GLIS2, GLIS3, ZIC1, ZIC2, ZIC3, ZIC4, ZIC5, ZNF143